Air Pollutants (part 58 of 72)
Homo sapiens, Comparative Toxicogenomics Database, MeSH D000393

- [Smoke results in increased abundance of Air Pollutants] which results in increased expression of SRP68 mRNA (PMID 38245732)
- [Air Pollutants results in increased abundance of [Acrolein co-treated with methacrylaldehyde co-treated with alpha-pinene co-treated with Ozone]] which results in increased oxidation of SRP72 mRNA (PMID 32699268)
- [Air Pollutants results in increased abundance of Ozone] which affects the expression of SRP72 mRNA (PMID 35430440)
- [Smoke results in increased abundance of Air Pollutants] which results in decreased expression of SRP72 mRNA (PMID 38245732)
- [Air Pollutants results in increased abundance of Ozone] which affects the expression of SRP9 mRNA (PMID 35430440)
- [Air Pollutants results in increased abundance of Particulate Matter] which results in decreased expression of SRP9 mRNA (PMID 37586242)
- [Air Pollutants results in increased abundance of [Acrolein co-treated with methacrylaldehyde co-treated with alpha-pinene co-treated with Ozone]] which results in decreased expression of and results in increased oxidation of SRPK1 mRNA (PMID 32699268)
- [Air Pollutants results in increased abundance of Particulate Matter] which results in decreased expression of SRPK3 mRNA (PMID 38200189)
- [Air Pollutants results in increased abundance of Particulate Matter] which results in increased expression of SRPRA mRNA (PMID 37586242, 38156290)
- [Air Pollutants results in increased abundance of Particulate Matter] which results in increased expression of SRPRB mRNA (PMID 38156290)
- [Air Pollutants results in increased abundance of Particulate Matter] which results in decreased expression of SRPX mRNA (PMID 37586242)
- [Air Pollutants results in increased abundance of Particulate Matter analog] which results in increased expression of SRR mRNA (PMID 38156290)
- [Air Pollutants results in increased abundance of Particulate Matter] which results in decreased expression of SRR mRNA (PMID 37586242)
- [[Coal results in increased abundance of Smoke] which results in increased abundance of Air Pollutants] which results in decreased expression of SRR mRNA (PMID 26468118)
- [Air Pollutants results in increased abundance of Particulate Matter] which results in decreased expression of SRRD mRNA (PMID 37586242)
- [Air Pollutants results in increased abundance of [Acrolein co-treated with methacrylaldehyde co-treated with alpha-pinene co-treated with Ozone]] which results in decreased expression of and results in increased oxidation of SRRM1 mRNA (PMID 32699268)
- [Air Pollutants results in increased abundance of Ozone] which affects the expression of SRRM2 mRNA (PMID 35430440)
- [Air Pollutants results in increased abundance of Particulate Matter] which results in increased expression of SRRM2 mRNA (PMID 35653832, 37586242)
- [Air Pollutants results in increased abundance of Ozone] which affects the expression of SRRT mRNA (PMID 35430440)
- [Air Pollutants results in increased abundance of [Acrolein co-treated with methacrylaldehyde co-treated with alpha-pinene co-treated with Ozone]] which results in increased oxidation of SRSF1 mRNA (PMID 32699268)
- [Air Pollutants results in increased abundance of [Acrolein co-treated with methacrylaldehyde co-treated with alpha-pinene co-treated with Ozone]] which results in increased expression of SRSF10 mRNA (PMID 32699268)
- [Air Pollutants results in increased abundance of Particulate Matter] which results in decreased expression of SRSF10 mRNA (PMID 37586242)
- [Air Pollutants results in increased abundance of Particulate Matter] which results in increased expression of SRSF11 mRNA (PMID 35653832)
- [Air Pollutants results in increased abundance of Particulate Matter analog] which results in increased expression of SRSF12 mRNA (PMID 38156290)
- [Air Pollutants results in increased abundance of Particulate Matter] which results in increased expression of SRSF12 mRNA (PMID 38156290)
- [Air Pollutants results in increased abundance of [Acrolein co-treated with methacrylaldehyde co-treated with alpha-pinene co-treated with Ozone]] which results in increased expression of SRSF2 mRNA (PMID 32699268)
- [Air Pollutants results in increased abundance of Ozone] which affects the expression of SRSF3 mRNA (PMID 35430440)
- [Air Pollutants results in increased abundance of Particulate Matter] which results in decreased expression of SRSF3P2 mRNA (PMID 38200189)
- [Air Pollutants results in increased abundance of [Acrolein co-treated with methacrylaldehyde co-treated with alpha-pinene co-treated with Ozone]] which affects the expression of SRSF5 mRNA (PMID 32699268)
- [Air Pollutants results in increased abundance of Ozone] which affects the expression of SRSF5 mRNA (PMID 35430440)
- [Air Pollutants results in increased abundance of Ozone] which affects the expression of SRSF6 mRNA (PMID 35430440)
- [Air Pollutants results in increased abundance of Particulate Matter] which results in decreased expression of SRSF7 mRNA (PMID 37586242)
- [Smoke results in increased abundance of Air Pollutants] which results in decreased expression of SRSF7 mRNA (PMID 38245732)
- [Air Pollutants results in increased abundance of Particulate Matter] which results in increased expression of SRXN1 mRNA (PMID 38200189)
- [Air Pollutants results in increased abundance of Ozone] which affects the expression of SS18 mRNA (PMID 35430440)
- [Smoke results in increased abundance of Air Pollutants] which results in decreased expression of SSBP1 mRNA (PMID 38245732)
- [Air Pollutants results in increased abundance of Particulate Matter] which results in decreased expression of SSBP2 mRNA (PMID 38156290)
- [Air Pollutants results in increased abundance of Particulate Matter] which results in decreased expression of SSBP3 mRNA (PMID 38156290)
- [Air Pollutants results in increased abundance of Particulate Matter] which results in increased expression of SSBP3 mRNA (PMID 37586242)
- [Air Pollutants results in increased abundance of Particulate Matter] which results in decreased expression of SSBP4 mRNA (PMID 38156290)
- [Smoke results in increased abundance of Air Pollutants] which results in increased expression of SSBP4 mRNA (PMID 38245732)
- [Air Pollutants results in increased abundance of Ozone] which affects the expression of SSH3 mRNA (PMID 35430440)
- [Air Pollutants results in increased abundance of Particulate Matter] which results in decreased expression of SSH3 mRNA (PMID 38156290)
- [Air Pollutants results in increased abundance of Ozone] which affects the expression of SSNA1 mRNA (PMID 35430440)
- [Air Pollutants results in increased abundance of Particulate Matter] which results in decreased expression of SSNA1 mRNA (PMID 38156290)
- [Air Pollutants results in increased abundance of Particulate Matter] which results in decreased expression of SSPN mRNA (PMID 37586242)
- [Air Pollutants results in increased abundance of Ozone] which affects the expression of SSPO mRNA (PMID 35430440)
- [Air Pollutants results in increased abundance of [Acrolein co-treated with methacrylaldehyde co-treated with alpha-pinene co-treated with Ozone]] which results in decreased expression of SSR1 mRNA (PMID 32699268)
- [Air Pollutants results in increased abundance of [Acrolein co-treated with methacrylaldehyde co-treated with alpha-pinene co-treated with Ozone]] which results in increased oxidation of SSR2 mRNA (PMID 32699268)
- [Air Pollutants results in increased abundance of Ozone] which affects the expression of SSR2 mRNA (PMID 35430440)
- [Air Pollutants results in increased abundance of Particulate Matter] which results in decreased expression of SSR4 mRNA (PMID 37586242)
- [Air Pollutants results in increased abundance of Particulate Matter] which results in decreased expression of SSTR1 mRNA (PMID 38156290)
- [Air Pollutants results in increased abundance of Particulate Matter] which results in increased expression of SSTR5 mRNA (PMID 37586242)
- [Air Pollutants results in increased abundance of Particulate Matter] which results in increased expression of SSU72 mRNA (PMID 34015297)
- [Air Pollutants results in increased abundance of Particulate Matter] which results in decreased expression of SSX2IP mRNA (PMID 37586242)
- [Air Pollutants results in increased abundance of [Acrolein co-treated with methacrylaldehyde co-treated with alpha-pinene co-treated with Ozone]] which results in increased oxidation of ST13 mRNA (PMID 32699268)
- [Air Pollutants results in increased abundance of Particulate Matter] which results in decreased expression of ST20-AS1 mRNA (PMID 37586242)
- [Air Pollutants results in increased abundance of Ozone] which affects the expression of ST20-MTHFS mRNA (PMID 35430440)
- [Air Pollutants results in increased abundance of [Acrolein co-treated with methacrylaldehyde co-treated with alpha-pinene co-treated with Ozone]] which results in increased expression of ST3GAL3 mRNA (PMID 32699268)
- [Air Pollutants results in increased abundance of [Acrolein co-treated with methacrylaldehyde co-treated with alpha-pinene co-treated with Ozone]] which results in decreased expression of ST3GAL5 mRNA (PMID 32699268)
- [Air Pollutants results in increased abundance of Particulate Matter analog] which results in decreased expression of ST3GAL5 mRNA (PMID 38156290)
- [Air Pollutants results in increased abundance of Particulate Matter] which results in decreased expression of ST3GAL5 mRNA (PMID 38156290)
- [Smoke results in increased abundance of Air Pollutants] which results in decreased expression of ST3GAL5 mRNA (PMID 38245732)
- [Air Pollutants results in increased abundance of Particulate Matter] which results in decreased expression of ST3GAL6 mRNA (PMID 37586242, 38156290)
- [Smoke results in increased abundance of Air Pollutants] which results in increased expression of ST3GAL6 mRNA (PMID 38245732)
- [Air Pollutants results in increased abundance of Particulate Matter] which results in decreased expression of ST6GAL1 mRNA (PMID 38156290)
- [Air Pollutants results in increased abundance of Particulate Matter] which results in increased expression of ST6GAL1 mRNA (PMID 37586242)
- [Air Pollutants results in increased abundance of [Acrolein co-treated with methacrylaldehyde co-treated with alpha-pinene co-treated with Ozone]] which results in increased expression of ST6GALNAC1 mRNA (PMID 32699268)
- [Air Pollutants results in increased abundance of Particulate Matter analog] which results in decreased expression of ST6GALNAC1 mRNA (PMID 38156290)
- [Air Pollutants results in increased abundance of Particulate Matter] which results in decreased expression of ST6GALNAC1 mRNA (PMID 38156290)
- [Air Pollutants results in increased abundance of Particulate Matter] which affects the expression of ST6GALNAC4 mRNA (PMID 35248564)
- [Air Pollutants results in increased abundance of Particulate Matter] which results in decreased expression of ST6GALNAC5 mRNA (PMID 37586242, 38156290)
- [Air Pollutants results in increased abundance of [Acrolein co-treated with methacrylaldehyde co-treated with alpha-pinene co-treated with Ozone]] which results in increased expression of ST7 mRNA (PMID 32699268)
- [Air Pollutants results in increased abundance of [Acrolein co-treated with methacrylaldehyde co-treated with alpha-pinene co-treated with Ozone]] which results in increased expression of ST7L mRNA (PMID 32699268)
- [Air Pollutants results in increased abundance of Ozone] which results in increased expression of ST8SIA4 mRNA (PMID 26035830)
- [Air Pollutants results in increased abundance of Particulate Matter] which results in increased expression of STAB1 mRNA (PMID 37586242)
- [Air Pollutants results in increased abundance of Particulate Matter] which results in decreased expression of STAC mRNA (PMID 37586242)
- [Air Pollutants results in increased abundance of Particulate Matter analog] which results in decreased expression of STAC2 mRNA (PMID 38156290)
- [Air Pollutants results in increased abundance of Particulate Matter] which results in decreased expression of STAC2 mRNA (PMID 38156290)
- [Air Pollutants results in increased abundance of [Acrolein co-treated with methacrylaldehyde co-treated with alpha-pinene co-treated with Ozone]] which results in decreased expression of and results in increased oxidation of STAG2 mRNA (PMID 32699268)
- [Air Pollutants results in increased abundance of Particulate Matter] which results in increased expression of STAG3 mRNA (PMID 35653832, 37586242)
- [Air Pollutants results in increased abundance of Particulate Matter] which results in decreased expression of STAM mRNA (PMID 37586242)
- [Air Pollutants results in increased abundance of Ozone] which affects the expression of STAM2 mRNA (PMID 35430440)
- [Air Pollutants results in increased abundance of Particulate Matter] which results in decreased expression of STAMBPL1 mRNA (PMID 37586242)
- [Air Pollutants results in increased abundance of Particulate Matter analog] which results in decreased expression of STARD13 mRNA (PMID 38156290)
- [Air Pollutants results in increased abundance of Particulate Matter] which results in decreased expression of STARD13 mRNA (PMID 38156290)
- [Air Pollutants results in increased abundance of Ozone] which affects the expression of STARD3 mRNA (PMID 35430440)
- [Air Pollutants results in increased abundance of Particulate Matter] which results in decreased expression of STARD3NL mRNA (PMID 37586242)
- [Air Pollutants results in increased abundance of Particulate Matter] which results in decreased expression of STARD4 mRNA (PMID 37586242)
- [Air Pollutants results in increased abundance of Ozone] which affects the expression of STARD5 mRNA (PMID 35430440)
- [Air Pollutants results in increased abundance of Particulate Matter] which results in decreased expression of STARD7 mRNA (PMID 37586242)
- [Smoke results in increased abundance of Air Pollutants] which results in decreased expression of STARD7 mRNA (PMID 38245732)
- [Air Pollutants results in increased abundance of [Acrolein co-treated with methacrylaldehyde co-treated with alpha-pinene co-treated with Ozone]] which results in decreased expression of STAT1 mRNA (PMID 32699268)
- [Smoke results in increased abundance of Air Pollutants] which results in decreased expression of STAT1 mRNA (PMID 38245732)
- [Air Pollutants results in increased abundance of Particulate Matter] which results in decreased methylation of STAT3 gene (PMID 36442402)
- [Air Pollutants results in increased abundance of Particulate Matter] which results in increased expression of STAT3 mRNA (PMID 36442402, 37586242)
- [Air Pollutants results in increased abundance of Particulate Matter] which results in decreased methylation of STAT5A gene (PMID 36442402)
- [Air Pollutants results in increased abundance of Particulate Matter] which results in increased expression of STAT5A mRNA (PMID 36442402)
- [Air Pollutants results in increased abundance of Particulate Matter] which results in increased expression of STAT5B mRNA (PMID 38156290)
- [Air Pollutants results in increased abundance of [Acrolein co-treated with methacrylaldehyde co-treated with alpha-pinene co-treated with Ozone]] which results in increased oxidation of STAT6 mRNA (PMID 32699268)
- [Air Pollutants results in increased abundance of Ozone] which affects the expression of STAT6 mRNA (PMID 35430440)
- [Air Pollutants results in increased abundance of [Acrolein co-treated with methacrylaldehyde co-treated with alpha-pinene co-treated with Ozone]] which results in decreased expression of STAU2 mRNA (PMID 32699268)
- [Air Pollutants results in increased abundance of Particulate Matter analog] which results in decreased expression of STC1 mRNA (PMID 38156290)
- [Air Pollutants results in increased abundance of Particulate Matter] which results in decreased expression of STC1 mRNA (PMID 38156290)
- [Air Pollutants results in increased abundance of Particulate Matter analog] which results in increased expression of STC2 mRNA (PMID 38156290)
- [Air Pollutants results in increased abundance of Particulate Matter] which results in increased expression of STC2 mRNA (PMID 36685853, 38156290)
- [Air Pollutants results in increased abundance of Particulate Matter] which results in increased expression of STC2 protein (PMID 36685853)
- [Air Pollutants results in increased abundance of Particulate Matter analog] which results in increased expression of STEAP1 mRNA (PMID 38156290)
- [Air Pollutants results in increased abundance of Particulate Matter] which results in decreased expression of STEAP1 mRNA (PMID 37586242)
- [Smoke results in increased abundance of Air Pollutants] which results in decreased expression of STEAP1 mRNA (PMID 38245732)
- [Air Pollutants results in increased abundance of Particulate Matter analog] which affects the expression of STEAP4 mRNA (PMID 38156290)
- [Air Pollutants results in increased abundance of Particulate Matter] which results in decreased expression of STEAP4 mRNA (PMID 38156290)
- [Air Pollutants results in increased abundance of Particulate Matter] which results in decreased expression of STIL mRNA (PMID 37586242)
- [Air Pollutants results in increased abundance of [Acrolein co-treated with methacrylaldehyde co-treated with alpha-pinene co-treated with Ozone]] which results in increased oxidation of STIM1 mRNA (PMID 32699268)
- [Smoke results in increased abundance of Air Pollutants] which results in increased expression of STIMATE-MUSTN1 mRNA (PMID 38245732)
- [Air Pollutants results in increased abundance of Particulate Matter] which results in increased expression of STIP1 mRNA (PMID 37586242)
- [Smoke results in increased abundance of Air Pollutants] which results in increased expression of STIP1 mRNA (PMID 38245732)
- [Air Pollutants results in increased abundance of Ozone] which affects the expression of STK11 mRNA (PMID 35430440)
- [Air Pollutants results in increased abundance of [Acrolein co-treated with methacrylaldehyde co-treated with alpha-pinene co-treated with Ozone]] which results in increased oxidation of STK11IP mRNA (PMID 32699268)
- [Air Pollutants results in increased abundance of [Acrolein co-treated with methacrylaldehyde co-treated with alpha-pinene co-treated with Ozone]] which results in increased oxidation of STK16 mRNA (PMID 32699268)
- [Smoke results in increased abundance of Air Pollutants] which results in increased expression of STK16 mRNA (PMID 38245732)
- [Air Pollutants results in increased abundance of Particulate Matter] which results in decreased expression of STK17A mRNA (PMID 37586242)
- [Smoke results in increased abundance of Air Pollutants] which results in decreased expression of STK17A mRNA (PMID 38245732)
- [Air Pollutants results in increased abundance of Particulate Matter analog] which results in decreased expression of STK17B mRNA (PMID 38156290)
- [Air Pollutants results in increased abundance of Particulate Matter] which results in decreased expression of STK17B mRNA (PMID 38156290)
- [Air Pollutants results in increased abundance of Ozone] which affects the expression of STK24 mRNA (PMID 35430440)
- [Air Pollutants results in increased abundance of [Acrolein co-treated with methacrylaldehyde co-treated with alpha-pinene co-treated with Ozone]] which results in increased expression of STK33 mRNA (PMID 32699268)
- [Air Pollutants results in increased abundance of Particulate Matter analog] which results in increased expression of STK33 mRNA (PMID 38156290)
- [Air Pollutants results in increased abundance of Particulate Matter] which results in increased expression of STK33 mRNA (PMID 38156290)
- [Smoke results in increased abundance of Air Pollutants] which results in increased expression of STK33 mRNA (PMID 38245732)
- [Air Pollutants results in increased abundance of Particulate Matter] which results in decreased expression of STK38L mRNA (PMID 37586242)
- [Air Pollutants results in increased abundance of Particulate Matter] which results in decreased expression of STK39 mRNA (PMID 37586242)
- [Air Pollutants results in increased abundance of Ozone] which affects the expression of STK40 mRNA (PMID 35430440)
- [Air Pollutants results in increased abundance of Particulate Matter] which results in decreased expression of STMN1 mRNA (PMID 38156290)
- [Air Pollutants results in increased abundance of Particulate Matter] which results in decreased expression of STMN3 mRNA (PMID 38156290)
- [Smoke results in increased abundance of Air Pollutants] which results in increased expression of STMND1 mRNA (PMID 38245732)
- [Air Pollutants results in increased abundance of Particulate Matter] which results in decreased expression of STMP1 mRNA (PMID 37586242)
- [Air Pollutants results in increased abundance of Particulate Matter analog] which results in decreased expression of STOM mRNA (PMID 38156290)
- [Air Pollutants results in increased abundance of Particulate Matter] which results in decreased expression of STOM mRNA (PMID 38156290)
- [Smoke results in increased abundance of Air Pollutants] which results in increased expression of STOML3 mRNA (PMID 38245732)
- [Air Pollutants results in increased abundance of Particulate Matter] which results in increased expression of STON2 mRNA (PMID 37586242)
- [[Coal results in increased abundance of Smoke] which results in increased abundance of Air Pollutants] which results in decreased expression of STON2 mRNA (PMID 26468118)
- [Smoke results in increased abundance of Air Pollutants] which results in increased expression of STOX1 mRNA (PMID 38245732)
- [Air Pollutants results in increased abundance of [Acrolein co-treated with methacrylaldehyde co-treated with alpha-pinene co-treated with Ozone]] which results in increased expression of and results in increased oxidation of STRADA mRNA (PMID 32699268)
- [Air Pollutants results in increased abundance of Ozone] which affects the expression of STRADB mRNA (PMID 35430440)
- [Air Pollutants results in increased abundance of Particulate Matter] which results in decreased expression of STRADB mRNA (PMID 37586242)
- [Air Pollutants results in increased abundance of Particulate Matter] which results in increased expression of STRADB mRNA (PMID 38200189)
- [Smoke results in increased abundance of Air Pollutants] which results in increased expression of STRBP mRNA (PMID 38245732)
- [Air Pollutants results in increased abundance of Particulate Matter] which results in decreased expression of STRIP1 mRNA (PMID 37586242)
- [Air Pollutants results in increased abundance of Particulate Matter] which results in decreased expression of STRIP2 mRNA (PMID 37586242)
- [[Vehicle Emissions results in increased abundance of Air Pollutants] which results in increased abundance of Particulate Matter] which results in increased expression of STRN mRNA (PMID 29980036)
- [Air Pollutants results in increased abundance of Particulate Matter] which results in decreased expression of STRN3 mRNA (PMID 37586242)
- [Air Pollutants results in increased abundance of Ozone] which affects the expression of STRN4 mRNA (PMID 35430440)
- [Air Pollutants results in increased abundance of Particulate Matter] which results in increased expression of STRN4 mRNA (PMID 37586242)
- [Air Pollutants results in increased abundance of Particulate Matter] which results in decreased expression of STT3A mRNA (PMID 37586242)
- [Air Pollutants results in increased abundance of Particulate Matter] which results in decreased expression of STT3B mRNA (PMID 37586242)
- [Smoke results in increased abundance of Air Pollutants] which results in decreased expression of STT3B mRNA (PMID 38245732)
- [Air Pollutants results in increased abundance of Ozone] which affects the expression of STX10 mRNA (PMID 35430440)
- [Air Pollutants results in increased abundance of Particulate Matter] which results in decreased expression of STX10 mRNA (PMID 38156290)
- [Air Pollutants results in increased abundance of Particulate Matter] which results in decreased expression of STX12 mRNA (PMID 37586242)
- [Air Pollutants results in increased abundance of [Acrolein co-treated with methacrylaldehyde co-treated with alpha-pinene co-treated with Ozone]] which results in increased expression of STX16 mRNA (PMID 32699268)
- [Air Pollutants results in increased abundance of Ozone] which affects the expression of STX16 mRNA (PMID 35430440)
- [Air Pollutants results in increased abundance of Particulate Matter] which results in increased expression of STX16 mRNA (PMID 35653832)
- [Smoke results in increased abundance of Air Pollutants] which results in decreased expression of STX16 mRNA (PMID 38245732)
- [Air Pollutants results in increased abundance of Ozone] which affects the expression of STX16-NPEPL1 mRNA (PMID 35430440)
- [Air Pollutants results in increased abundance of [Acrolein co-treated with methacrylaldehyde co-treated with alpha-pinene co-treated with Ozone]] which results in increased expression of STX1A mRNA (PMID 32699268)
- [Air Pollutants results in increased abundance of Ozone] which affects the expression of STX3 mRNA (PMID 35430440)
- [Air Pollutants results in increased abundance of Ozone] which affects the expression of STX5 mRNA (PMID 35430440)
- [Air Pollutants results in increased abundance of Particulate Matter] which results in decreased expression of STXBP1 mRNA (PMID 37586242)
- [Air Pollutants results in increased abundance of [Acrolein co-treated with methacrylaldehyde co-treated with alpha-pinene co-treated with Ozone]] which results in increased oxidation of STXBP2 mRNA (PMID 32699268)
- [Air Pollutants results in increased abundance of Ozone] which affects the expression of STXBP2 mRNA (PMID 35430440)
- [Smoke results in increased abundance of Air Pollutants] which results in increased expression of STXBP2 mRNA (PMID 38245732)
- [Air Pollutants results in increased abundance of Particulate Matter] which results in decreased expression of STXBP3 mRNA (PMID 37586242)
- [Air Pollutants results in increased abundance of Particulate Matter] which results in decreased expression of STXBP5 mRNA (PMID 37586242)
- [Air Pollutants results in increased abundance of Particulate Matter] which results in increased expression of STXBP5-AS1 mRNA (PMID 38156290)
- [Air Pollutants results in increased abundance of Particulate Matter] which results in increased expression of STYXL1 mRNA (PMID 38156290)
- [Air Pollutants results in increased abundance of Particulate Matter] which results in decreased expression of SUB1 mRNA (PMID 37586242)
- [Air Pollutants results in increased abundance of [Acrolein co-treated with methacrylaldehyde co-treated with alpha-pinene co-treated with Ozone]] which results in increased oxidation of SUCLA2 mRNA (PMID 32699268)
- [Air Pollutants results in increased abundance of Particulate Matter] which results in decreased expression of SUCLA2 mRNA (PMID 37586242)
- [Air Pollutants results in increased abundance of [Acrolein co-treated with methacrylaldehyde co-treated with alpha-pinene co-treated with Ozone]] which results in increased oxidation of SUCLG2 mRNA (PMID 32699268)
- [Air Pollutants results in increased abundance of Particulate Matter] which results in decreased expression of SUCLG2 mRNA (PMID 37586242)
- [Air Pollutants results in increased abundance of Ozone] which affects the expression of SUDS3 mRNA (PMID 35430440)
- [Air Pollutants results in increased abundance of Particulate Matter] which results in increased expression of SUFU mRNA (PMID 37586242)
- [Air Pollutants results in increased abundance of [Acrolein co-treated with methacrylaldehyde co-treated with alpha-pinene co-treated with Ozone]] which results in increased expression of SUGP2 mRNA (PMID 32699268)
- [Air Pollutants results in increased abundance of Ozone] which affects the expression of SUGT1 mRNA (PMID 35430440)
- [Air Pollutants results in increased abundance of Particulate Matter] which results in decreased expression of SUGT1 mRNA (PMID 37586242)
- SULT1A1 gene SNP affects the susceptibility to [[Coal results in increased abundance of Smoke] which results in increased abundance of Air Pollutants] (PMID 24307569)
- [Air Pollutants results in increased abundance of Particulate Matter analog] which results in decreased expression of SULT1E1 mRNA (PMID 38156290)
- [Air Pollutants results in increased abundance of Particulate Matter] which results in decreased expression of SULT1E1 mRNA (PMID 38156290)
- [Smoke results in increased abundance of Air Pollutants] which results in decreased expression of SULT1E1 mRNA (PMID 38245732)
- [Air Pollutants results in increased abundance of Particulate Matter] which results in decreased expression of SULT2B1 mRNA (PMID 38156290)
- [Air Pollutants results in increased abundance of Ozone] which affects the expression of SUMF1 mRNA (PMID 35430440)
- [Air Pollutants results in increased abundance of Particulate Matter] which results in decreased expression of SUMF1 mRNA (PMID 37586242)
- [Air Pollutants results in increased abundance of Ozone] which affects the expression of SUMF2 mRNA (PMID 35430440)
- [Air Pollutants results in increased abundance of [Acrolein co-treated with methacrylaldehyde co-treated with alpha-pinene co-treated with Ozone]] which results in increased oxidation of SUMO1 mRNA (PMID 32699268)
- [Air Pollutants results in increased abundance of Particulate Matter] which results in decreased expression of SUMO1 mRNA (PMID 37586242)
- [Air Pollutants results in increased abundance of Ozone] which affects the expression of SUMO4 mRNA (PMID 35430440)
- [Air Pollutants results in increased abundance of Particulate Matter] which results in decreased expression of SUMO4 mRNA (PMID 37586242, 38200189)
- [Air Pollutants results in increased abundance of [Acrolein co-treated with methacrylaldehyde co-treated with alpha-pinene co-treated with Ozone]] which results in decreased expression of SUN1 mRNA (PMID 32699268)
